Pathway figure: Detailed information of sub-pathway (AGE-RAGE signaling pathway in diabetic complications) in the KEGG
Paper: Cellular processes involved in lung cancer cells exposed to direct current electric field. Huijuan Li, et al. Sci Rep. 2020;10:5289. PMC7093422, F6
Text mining of the figure suggests these Homo sapiens genes: TGFBR1, TGFB1, SMAD4, CYBB, HRAS, JUN, PRKCA, AGER, PLCD3, VEGFD, RAC1, CCND1, DIAPH1, SELE, VCAM1, NFATC1, PIK3CA, JAK2, STAT3, ICAM1, AKT3, STAT1, MMP2, PIM1, NFKB1, IL1A, COL1A1, IL6, TNF, F3, CASP3, BAX, FOXO1, BCL2
Text mining of the figure suggests these Mus musculus genes: Tgfbr1, Tgfb1, Smad4, Cybb, Hras, Jun, Prkca, Ager, Plcd3, Vegfd, Rac1, Ccnd1, Diaph1, Sele, Vcam1, Nfatc1, Pik3ca, Jak2, Stat3, Icam1, Akt3, Stat1, Mmp2, Pim1, Nfkb1, Il1a, Col1a1, Mapk8, Il6, Tnf, F3, Casp3, Bax, Foxo1, Bcl2, Mapk14
